APOO, apolipoprotein O (Homo sapiens)
=====================================

Lipid-related gene in the LIPID MAPS Proteome Database (LMP006717). Gene ID 79135. UniProt Q9BUR5.

Synonyms: FAM121B
Alternate names: apolipoprotein O; brain my025; family with sequence similarity 121B
Map Location: Xp22.11
Summary: This gene is a member of the apolipoprotein family. Members of this protein family are involved in the transport and metabolism of lipids. The encoded protein associates with HDL, LDL and VLDL lipoproteins and is characterized by chondroitin-sulfate glycosylation. This protein may be involved in preventing lipid accumulation in the myocardium in obese and diabetic patients. Alternative splicing results in multiple transcript variants. Pseudogenes of this gene are found on chromosomes 3, 4, 5, 12 and 16.[provided by RefSeq, Sep 2009]
Function: Promotes cholesterol efflux from macrophage cells. Detected in HDL, LDL and VLDL. Secreted by a microsomal triglyceride transfer protein (MTTP)-dependent mechanism, probably as a VLDL-associated protein that is subsequently transferred to HDL. May be involved in myocardium-protective mechanisms against lipid accumulation.
Ptm: O-glycosylation; glycosaminoglycan of chondroitin-sulfate type.
Similarity: Belongs to the apolipoprotein O/MICOS complex subunit Mic27 family.
Subcellular Location: Membrane ; Single-pass membrane protein {ECO
Tissue Specificity: Expressed in all tissues examined. Up- regulated in diabetic heart.
GO process: lipid transport (IEA)
GO component: extracellular space (ISS); high-density lipoprotein particle (IEA); integral component of membrane (IEA); low-density lipoprotein particle (IEA); mitochondrion (IDA); very-low-density lipoprotein particle (IEA)
Domains: Apolipoprotein O